receptor tyrosine phosphatase
Organism: Homo sapiens
Source: Almen2009, functional category of intercellular communication
Parent category: receptor

Members (10):
- PTPRB, PTPRF, PTPRG, PTPRH, PTPRN, PTPRN2, PTPRQ, PTPRS, PTPRT, PTPRU